Reaction: D-galactose 6-phosphate ketol-isomerase
KEGG reaction R03240

Equation:
D-Galactose 6-phosphate <=> D-Tagatose 6-phosphate

Compounds:
* D-Tagatose 6-phosphate (C01097, C6H13O9P)
* D-Galactose 6-phosphate (C01113, C6H13O9P)

Substrate-product pairs:
* D-Tagatose 6-phosphate / D-Galactose 6-phosphate (RC00376)

Pathways:
* Galactose metabolism (map00052)
* Metabolic pathways (map01100)

Enzymes:
* galactose-6-phosphate isomerase (EC 5.3.1.26)

Orthologs:
* galactose-6-phosphate isomerase (lacA_B, K01819)

Cross-references:
* RHEA: 13036
